Pathway: dUMP biosynthesis
Organism: Citrifermentans bemidjiense (strain ATCC BAA-1014 / DSM 16622 / JCM 12645 / Bem) (Geobacter bemidjiensis)

Class: Pyrimidine metabolism

Sub-pathway: dUMP from dCTP (dUTP route)
Step 2 of 2: Deoxyuridine 5'-triphosphate nucleotidohydrolase, gene dut (Gbem_1310), UniProt B5EI65, EC 3.6.1.23
  dUTP + H2O = dUMP + diphosphate + H(+) [RHEA:10248]
  Cofactors: Mg(2+)
  Function: This enzyme is involved in nucleotide metabolism: it produces dUMP, the immediate precursor of thymidine nucleotides and it decreases the intracellular concentration of dUTP so that uracil cannot be incorporated into DNA.
  Evidence for the pathway: by sequence model
